growth factor fgf family
Organism: Homo sapiens
Source: ICELLNET, functional category of intercellular communication
Parent category: ligand

Members (22):
FGF1, FGF10, FGF16, FGF17, FGF18, FGF19, FGF2, FGF20, FGF21, FGF22, FGF23, FGF3, FGF4, FGF5, FGF6, FGF7, FGF8, FGF9, HGF, IL1RAPL2, SDC2, TGFBR3